Pathway: enterobacterial common antigen biosynthesis
Organism: Escherichia coli O7:K1 (strain IAI39 / ExPEC)

Class: Bacterial outer membrane biogenesis

Member: TDP-N-acetylfucosamine:lipid II N-acetylfucosaminyltransferase, gene wecF (ECIAI39_2994), UniProt B7NTE9, EC 2.4.1.325
  beta-D-ManNAcA-(1->4)-alpha-D-GlcNAc-di-trans,octa-cis-undecaprenyl diphosphate + dTDP-4-acetamido-4,6-dideoxy-alpha-D-galactose = alpha-D-FucNAc4-(1->4)-beta-D-ManNAcA-(1->4)-D-GlcNAc-undecaprenyl diphosphate + dTDP + H(+) [RHEA:28759]
  Location: Cell inner membrane; Peripheral membrane protein
  Evidence for the pathway: by sequence model
Member: UDP-N-acetyl-D-mannosaminuronic acid transferase, gene wecG (ECIAI39_2992), UniProt B7NTE7, EC 2.4.1.180
  UDP-N-acetyl-alpha-D-mannosaminouronate + N-acetyl-alpha-D-glucosaminyl-di-trans,octa-cis-undecaprenyl diphosphate = beta-D-ManNAcA-(1->4)-alpha-D-GlcNAc-di-trans,octa-cis-undecaprenyl diphosphate + UDP + H(+) [RHEA:28366]
  Function: Catalyzes the synthesis of Und-PP-GlcNAc-ManNAcA (Lipid II), the second lipid-linked intermediate involved in enterobacterial common antigen (ECA) synthesis.
  Evidence for the pathway: by sequence model
Member: Probable ECA polymerase, gene wzyE (ECIAI39_2993), UniProt B7NTE8
  Location: Cell inner membrane; Multi-pass membrane protein
  Function: Probably involved in the polymerization of enterobacterial common antigen (ECA) trisaccharide repeat units.
  Evidence for the pathway: by sequence model
